Organism: Brucella suis (strain ATCC 23445 / NCTC 10510)

Member: Thiazole synthase, gene thiG (BSUIS_A0214), UniProt B0CJ70, EC 2.8.1.10
  [ThiS sulfur-carrier protein]-C-terminal-Gly-aminoethanethioate + 2-iminoacetate + 1-deoxy-D-xylulose 5-phosphate = [ThiS sulfur-carrier protein]-C-terminal Gly-Gly + 2-[(2R,5Z)-2-carboxy-4-methylthiazol-5(2H)-ylidene]ethyl phosphate + 2 H2O + H(+) [RHEA:26297]
  Location: Cytoplasm
  Function: Catalyzes the rearrangement of 1-deoxy-D-xylulose 5-phosphate (DXP) to produce the thiazole phosphate moiety of thiamine. Sulfur is provided by the thiocarboxylate moiety of the carrier protein ThiS. In vitro, sulfur can be provided by H(2)S.
  Evidence for the pathway: by sequence model

Pathway: thiamine diphosphate biosynthesis (cofactor biosynthesis) in Brucella suis (strain ATCC 23445 / NCTC 10510).
